MNXR194321: reaction in the MetaNetX namespace

Reaction: acetyl-CoA + S-(2-aminoethyl)-L-cysteine = S-(2-acetamidoethyl)-L-cysteine + H(+) + CoA
Mass and charge balanced.
Compounds:
- acetyl-CoA (MNXM1104266; chebi:57288), C23H34N7O17P3S, charge -4, SMILES CC(=O)SCCNC(=O)CCNC(=O)[C@H](O)C(C)(C)COP(=O)([O-])OP(=O)([O-])OC[C@H]1O[C@@H](N2C=NC3=C2N=CN=C3N)[C@H](O)[C@@H]1OP(=O)([O-])[O-]
- S-(2-aminoethyl)-L-cysteine (MNXM737743; chebi:156132), C5H13N2O2S, charge 1, SMILES [NH3+]CCSC[C@H]([NH3+])C(=O)[O-]
- S-(2-acetamidoethyl)-L-cysteine (MNXM1119318; chebi:156134), C7H14N2O3S, charge 0, SMILES CC(=O)NCCSC[C@H]([NH3+])C(=O)[O-]
- H(+) (MNXM1; mnx:PROTON), H, charge 1, SMILES [H+]
- CoA (MNXM727276; chebi:57287), C21H32N7O16P3S, charge -4, SMILES CC(C)(COP(=O)([O-])OP(=O)([O-])OC[C@H]1O[C@@H](N2C=NC3=C2N=CN=C3N)[C@H](O)[C@@H]1OP(=O)([O-])[O-])[C@@H](O)C(=O)NCCC(=O)NCCS

The same reaction in each source database:
- Rhea 64804: S-(2-aminoethyl)-L-cysteine + acetyl-CoA = S-(2-acetamidoethyl)-L-cysteine + CoA + H(+)
